Pathway: heme O biosynthesis
Organism: Acaryochloris marina (strain MBIC 11017)

Class: Porphyrin-containing compound metabolism

Sub-pathway: heme O from protoheme
Step 1 of 1: Protoheme IX farnesyltransferase, gene ctaB (AM1_4623), UniProt B0C0A5, EC 2.5.1.141
  heme b + (2E,6E)-farnesyl diphosphate + H2O = Fe(II)-heme o + diphosphate [RHEA:28070]
  Location: Cell inner membrane; Multi-pass membrane protein
  Function: Converts heme B (protoheme IX) to heme O by substitution of the vinyl group on carbon 2 of heme B porphyrin ring with a hydroxyethyl farnesyl side group.
  Evidence for the pathway: by sequence model
